Pathway: L-arginine degradation via ADI pathway
Organism: Cereibacter sphaeroides (strain KD131 / KCTC 12085) (Rhodobacter sphaeroides)

Class: Amino-acid degradation

Sub-pathway: carbamoyl phosphate from L-arginine
Step 2 of 2: Ornithine carbamoyltransferase, gene arcB (RSKD131_0312), UniProt B9KMW0, EC 2.1.3.3
  carbamoyl phosphate + L-ornithine = L-citrulline + phosphate + H(+) [RHEA:19513]
  Location: Cytoplasm
  Function: Reversibly catalyzes the transfer of the carbamoyl group from carbamoyl phosphate (CP) to the N(epsilon) atom of ornithine (ORN) to produce L-citrulline.
  Evidence for the pathway: by sequence model
